EC 1.1.3.10: pyranose oxidase

Other names: glucose 2-oxidase
Class: Oxidoreductases (EC 1.-.-.-) > Acting on the CH-OH group of donors (EC 1.1.-.-) > With oxygen as acceptor (EC 1.1.3.-)
Reaction catalysed:
- D-glucose + O2 = 2-dehydro-D-glucose + H2O2
Rhea reactions: D-glucose + O2 = 2-dehydro-D-glucose + H2O2 (RHEA:10552)
Comments:
- Also oxidizes D-xylose, L-sorbose and D-glucono-1,5-lactone, which have the same ring conformation and configuration at C-2, C-3 and C-4.
Cofactors recorded on its proteins: FAD (9)

Swiss-Prot proteins (9 in 9 organisms):
- Aspergillus nidulans (strain FGSC A4 / ATCC 38163 / CBS 112.46 / NRRL 194 / M139) (Emericella nidulans): p2ox (Q5B2E9)
- Lyophyllum shimeji (Hon-shimeji) (Tricholoma shimeji): p2ox (Q75ZP8)
- Peniophora sp. (strain SG) (White-rot fungus): p2ox (Q8J136)
- Phanerodontia chrysosporium (White-rot fungus) (Sporotrichum pruinosum): p2ox (Q6QWR1)
- Phlebiopsis gigantea (White-rot fungus) (Peniophora gigantea): p2ox (Q6UG02)
- Trametes hirsuta (White-rot fungus) (Coriolus hirsutus): P2OX (P59097)
- Trametes pubescens (White-rot fungus): p2ox (Q5G234)
- Trametes versicolor (White-rot fungus) (Coriolus versicolor): P2OX (P79076)
- Tricholoma matsutake (Matsutake mushroom) (Tricholoma nauseosum): p2ox (Q8J2V8)
